Organism: Rhodopseudomonas palustris (strain HaA2)

Sub-pathway: 5-amino-1-(5-phospho-D-ribosyl)imidazole from N(2)-formyl-N(1)-(5-phospho-D-ribosyl)glycinamide
Step 1 of 2: Phosphoribosylformylglycinamidine synthase subunit PurL, gene purL (RPB_3713), UniProt Q2ITQ2, EC 6.3.5.3
  N(2)-formyl-N(1)-(5-phospho-beta-D-ribosyl)glycinamide + L-glutamine + ATP + H2O = 2-formamido-N(1)-(5-O-phospho-beta-D-ribosyl)acetamidine + L-glutamate + ADP + phosphate + H(+) [RHEA:17129]
  Location: Cytoplasm
  Evidence for the pathway: by sequence model
Step 1 of 2: Phosphoribosylformylglycinamidine synthase subunit PurQ, gene purQ (RPB_3716), UniProt Q2ITP9, EC 6.3.5.3, 3.5.1.2
  N(2)-formyl-N(1)-(5-phospho-beta-D-ribosyl)glycinamide + L-glutamine + ATP + H2O = 2-formamido-N(1)-(5-O-phospho-beta-D-ribosyl)acetamidine + L-glutamate + ADP + phosphate + H(+) [RHEA:17129]
  L-glutamine + H2O = L-glutamate + NH4(+) [RHEA:15889]
  Location: Cytoplasm
  Evidence for the pathway: by sequence model

Pathway: IMP biosynthesis via de novo pathway (purine metabolism) in Rhodopseudomonas palustris (strain HaA2).
